# OSBPL1A
Organism: Homo sapiens

Complexes listed under this subunit:
1. OSBPL1A x2 [PDB; PDB:5zm6]